Crotonyl-CoA (cpd00650) in ModelSEED biochemistry

formula C25H36N7O17P3S, charge -4, mass 832.0; SMILES C/C=C/C(=O)SCCNC(=O)CCNC(=O)[C@H](O)C(C)(C)COP(=O)([O-])OP(=O)([O-])OC[C@H]1O[C@@H](n2cnc3c(N)ncnc32)[C@H](O)[C@@H]1OP(=O)([O-])[O-]; InChIKey KFWWCMJSYSSPSK-PAXLJYGASA-J

Synonyms: (2E)-butenoyl-CoA; (E)-But-2-enoyl-CoA; (E)-but-2-enoyl-CoA; (E)-but-2-enoyl-CoA(4-); 2-Butenoyl-CoA; 2-butenoyl-CoA; 3'-phosphonatoadenosine 5'-{3-[(3R)-4-({3-[(2-{[(2E)-but-2-enoyl]sulfanyl}ethyl)amino]-3-oxopropyl}amino)-3-hydroxy-2,2-dimethyl-4-oxobutyl] diphosphate}; But-2-enoyl-CoA

KEGG C00877; MetaCyc CROTONYL-COA; ChEBI 57332; BiGG b2coa

Formed in:
- (S)-3-Hydroxybutyryl-CoA <=> H2O + Crotonyl-CoA (rxn02167, EC 4.2.1.-, 4.2.1.17)
- (R)-3-Hydroxybutanoyl-CoA <=> H2O + Crotonyl-CoA (rxn02168, EC 4.2.1.55)
- H+ + Glutaconyl-1-CoA => CO2 + Crotonyl-CoA (rxn02169, EC 4.1.1.70, 7.2.4.e)
- L-3-Aminobutyryl-CoA <=> NH3 + Crotonyl-CoA (rxn02170, EC 4.3.1.14)
- 3-Butenoyl-CoA <=> Crotonyl-CoA (rxn02171, EC 5.3.3.3)
- Butyryl-CoA + A <=> Crotonyl-CoA + AH2 (rxn05936, EC 1.3.8.1)
- Glutaryl-CoA + A <=> CO2 + Crotonyl-CoA + AH2 (rxn06172, EC 1.3.99.7)
- CoA + trans-3-oxohex-4-enoyl-coa <=> Acetyl-CoA + Crotonyl-CoA (rxn12291)
- NAD + Butyrate-Coa <=> NADH + 2 H+ + Crotonyl-CoA (rxn13429)
- NADP + Ethylmalonyl-CoA <=> NADPH + CO2 + Crotonyl-CoA (rxn16150, EC 1.3.1.85)
- 3-Aminobutanoyl-CoA <=> NH3 + Crotonyl-CoA (rxn18959, EC 4.3.1.14)
- Butyryl-CoA + ETF-Oxidized <=> Crotonyl-CoA + ETF-Reduced (rxn19247, EC 1.3.8.1)
- H+ + Glutaryl-CoA + ETF-Oxidized <=> CO2 + Crotonyl-CoA + ETF-Reduced (rxn19840, EC 1.3.8.6)
- Glutaryl-CoA + Acceptor <=> CO2 + Crotonyl-CoA + Donor-H2 (rxn27890, EC 1.3.99.7)
- Butyryl-CoA + Acceptor <=> Crotonyl-CoA + Donor-H2 (rxn28137, EC 1.3.99.2)
- Glutaryl-CoA <=> CO2 + H+ + Crotonyl-CoA (rxn28276, EC 1.3.99.7)
- O2 + Butyryl-CoA => H2O2 + Crotonyl-CoA (rxn31221, EC 1.3.3.6)
- Glutaryl-CoA + Electron-transferring flavoprotein <=> CO2 + Crotonyl-CoA + Reduced electron-transferring flavoprotein (rxn39343)
- Acetyl-CoA + 2-Butenoate <=> Acetate + Crotonyl-CoA (rxn41271, EC 2.8.3.-)
- 4-Hydroxybutyryl-CoA <=> H2O + Crotonyl-CoA (rxn43573, EC 4.2.1.120)
- 2 NAD + Butyryl-CoA + 2 Reduced-ferredoxins <=> 2 NADH + Crotonyl-CoA + 2 Oxidized-ferredoxins (rxn43619, EC 1.3.1.109)
- 2 H+ + Glutaryl-CoA + oxidized [electron-transfer flavoprotein] <=> CO2 + Crotonyl-CoA + Reduced electron-transferring flavoprotein (rxn48831)
- H+ [inside] + Na+ [inside] + Glutaconyl-1-CoA [inside] <=> CO2 [inside] + Crotonyl-CoA [inside] + Na+ [outside] (rxn49583)
- H+ + Butyryl-CoA + oxidized [electron-transfer flavoprotein] <=> Crotonyl-CoA + Reduced electron-transferring flavoprotein (rxn49588)
- Butyryl-CoA + Sulfur-Acceptors <=> 2 H+ + Crotonyl-CoA + Donor-H2 (rxn49668)
- 2 NAD + Butyryl-CoA + 2 reduced [2Fe-2S]-[ferredoxin] <=> 2 NADH + Crotonyl-CoA + 2 oxidized [2Fe-2S]-[ferredoxin] (rxn52377)
- R-2-methyl-butyryl-CoA <=> H2O + Crotonyl-CoA (rxn52413)
Consumed in:
- NADH + H+ + Crotonyl-CoA => NAD + Butyryl-CoA (rxn00868, EC 1.3.1.44, 1.3.8.1)
- Crotonyl-CoA + FADH2 => FAD + Butyryl-CoA (rxn00872, EC 1.3.3.6, 1.3.8.1)
- CO2 + Crotonyl-CoA + FADH2 => FAD + H+ + Glutaryl-CoA (rxn01802, EC 1.3.99.7)
- H2O + Crotonyl-CoA <=> 3-Hydroxybutanoyl-CoA (rxn03874, EC 4.2.1.119, 4.2.1.17)
- Crotonyl-CoA => Cyclopropanecarboxyl-CoA (rxn07620, EC 5.5.1.-)
- H2O + H+ + Crotonyl-CoA <=> 3-Hydroxybutyryl-CoA (rxn13420)
- NADPH + H+ + Crotonyl-CoA => NADP + Butyryl-CoA (rxn16586, EC 1.3.1.38, 1.3.1.86)
- Carnitine + Crotonyl-CoA <=> CoA + O-(2E)-butenoyl-(R)-carnitine (rxn52012)
- Crotonyl-CoA + L-lysyl-[protein] <=> CoA + H+ + N(6)-(2E)-butenoyl-L-lysyl-[protein] (rxn53594)
- (CH3)3N + Crotonyl-CoA => gamma-butyrobetainyl-CoA (rxn59795)
- H2O + Crotonyl-CoA => CoA + H+ + 2-Butenoate (rxn60558)